Characterised fungal biosynthetic genes: cladosporin (FunBGCs)

Organism: Cladosporium cladosporioides

Genes, in cluster order
- cla4 (AMB51801.1): lysyl-tRNA synthetase Cla4

References: PMID 26783060